One subsystem of OptFlux repository model iAC560, a genome-scale metabolic model of Leishmania major strain Friedlin: 35 reactions and 17 genes.

- 2 Acetyl CoA <=> Acetoacetyl CoA + CoA in the mitochondria. acetyl-CoA C-acetyltransferase (EC 2.3.1.9), encoded by LmjF23.0690 or LmjF31.1630 or LmjF31.1640.
- Acetoacetyl CoA + H + Nicotinamide adenine dinucleotide reduced <=> S 3 Hydroxybutyryl CoA + NAD+ in the mitochondria. 3-hydroxyacyl-CoA dehydrogenase (acetoacetyl-CoA) (EC 1.1.1.35), encoded by LmjF26.1550 or LmjF36.1140.
- S 3 Hydroxybutyryl CoA <=> trans But 2 enoyl CoA + H2O in the mitochondria. trans-but-2-enoyl-coA hydratase (EC 4.2.1.17), encoded by LmjF29.2310 or LmjF26.1550 or LmjF35.0360.
- Acetyl CoA + Butanoyl CoA <=> 3 Oxohexanoyl CoA + CoA in the mitochondria. acetyl-CoA C-acyltransferase (butanoyl-CoA) (EC 2.3.1.16), encoded by LmjF23.0690 or LmjF31.1630 or LmjF31.1640.
- 3 Oxohexanoyl CoA + H + Nicotinamide adenine dinucleotide reduced <=> S 3 Hydroxyhexanoyl CoA + NAD+ in the mitochondria. 3-hydroxyacyl-CoA dehydrogenase (3-oxohexanoyl-CoA) (EC 1.1.1.35), encoded by LmjF36.1140 or LmjF26.1550.
- S 3 Hydroxyhexanoyl CoA <=> H2O + trans Hex 2 enoyl CoA in the mitochondria. trans-hex-2-enoyl-coA hydratase (EC 4.2.1.17), encoded by LmjF29.2310 or LmjF26.1550 or LmjF35.0360.
- Acetyl CoA + Hexanoyl CoA <=> 3 Oxooctanoyl CoA + CoA in the mitochondria. acetyl-CoA C-acyltransferase (hexanoyl-CoA) (EC 2.3.1.16), encoded by LmjF23.0690 or LmjF31.1630 or LmjF31.1640.
- 3 Oxooctanoyl CoA + H + Nicotinamide adenine dinucleotide reduced <=> S 3 Hydroxyoctanoyl CoA + NAD+ in the mitochondria. 3-hydroxyacyl-CoA dehydrogenase (3-oxooctanoyl-CoA) (EC 1.1.1.35), encoded by LmjF26.1550 or LmjF36.1140.
- S 3 Hydroxyoctanoyl CoA <=> H2O + trans Oct 2 enoyl CoA in the mitochondria. trans-oct-2-enoyl-coA hydratase (EC 4.2.1.17), encoded by LmjF26.1550 or LmjF29.2310 or LmjF35.0360.
- Acetyl CoA + Octanoyl CoA <=> 3 Oxodecanoyl CoA + CoA in the mitochondria. acetyl-CoA C-acyltransferase (octanoyl-CoA) (EC 2.3.1.16), encoded by LmjF23.0690 or LmjF31.1630 or LmjF31.1640.
- 3 Oxodecanoyl CoA + H + Nicotinamide adenine dinucleotide reduced <=> S 3 Hydroxydecanoyl CoA + NAD+ in the mitochondria. 3-hydroxyacyl-CoA dehydrogenase (3-oxodecanoyl-CoA) (EC 1.1.1.35), encoded by LmjF36.1140 or LmjF26.1550.
- S 3 Hydroxydecanoyl CoA <=> trans Dec 2 enoyl CoA + H2O in the mitochondria. trans-dec-2-enoyl-coA hydratase (EC 4.2.1.17), encoded by LmjF26.1550 or LmjF29.2310 or LmjF35.0360.
- Acetyl CoA + Decanoyl CoA <=> 3 Oxododecanoyl CoA + CoA in the mitochondria. acetyl-CoA C-acyltransferase (decanoyl-CoA) (EC 2.3.1.16), encoded by LmjF23.0690 or LmjF31.1630 or LmjF31.1640.
- 3 Oxododecanoyl CoA + H + Nicotinamide adenine dinucleotide reduced <=> S 3 Hydroxydodecanoyl CoA + NAD+ in the mitochondria. 3-hydroxyacyl-CoA dehydrogenase (3-oxododecanoyl-CoA) (EC 1.1.1.35), encoded by LmjF26.1550 or LmjF36.1140.
- S 3 Hydroxydodecanoyl CoA <=> trans Dodec 2 enoyl CoA + H2O in the mitochondria. trans-dodec-2-enoyl-coA hydratase (EC 4.2.1.17), encoded by LmjF26.1550 or LmjF29.2310 or LmjF35.0360.
- Acetyl CoA + Dodecanoyl CoA n C120CoA <=> 3 Oxotetradecanoyl CoA + CoA in the mitochondria. acetyl-CoA C-acyltransferase (dodecanoyl-CoA) (EC 2.3.1.16), encoded by LmjF23.0690 or LmjF31.1630 or LmjF31.1640.
- 3 Oxotetradecanoyl CoA + H + Nicotinamide adenine dinucleotide reduced <=> S 3 Hydroxytetradecanoyl CoA + NAD+ in the mitochondria. 3-hydroxyacyl-CoA dehydrogenase (3-oxotetradecanoyl-CoA) (EC 1.1.1.35), encoded by LmjF26.1550 or LmjF36.1140.
- S 3 Hydroxytetradecanoyl CoA <=> H2O + trans Tetradec 2 enoyl CoA in the mitochondria. trans-tetradec-2-enoyl-coA hydratase (EC 4.2.1.17), encoded by LmjF26.1550 or LmjF29.2310 or LmjF35.0360.
- Acetyl CoA + Tetradecanoyl CoA n C140CoA <=> 3 Oxohexadecanoyl CoA + CoA in the mitochondria. acetyl-CoA C-acyltransferase (tetradecanoyl-CoA) (EC 2.3.1.16), encoded by LmjF23.0690 or LmjF31.1630 or LmjF31.1640.
- 3 Oxohexadecanoyl CoA + H + Nicotinamide adenine dinucleotide reduced <=> S 3 Hydroxyhexadecanoyl CoA + NAD+ in the mitochondria. 3-hydroxyacyl-CoA dehydrogenase (3-oxohexadecanoyl-CoA) (EC 1.1.1.35), encoded by LmjF26.1550 or LmjF36.1140.
- S 3 Hydroxyhexadecanoyl CoA <=> H2O + trans Hexadec 2 enoyl CoA in the mitochondria. trans-hexadec-2-enoyl-coA hydratase (EC 4.2.1.17), encoded by LmjF26.1550 or LmjF29.2310 or LmjF35.0360.
- Butanoyl CoA + FAD => trans But 2 enoyl CoA + FADH2 in the mitochondria. butyryl-CoA dehydrogenase (EC 1.3.99.3), encoded by LmjF06.0880 or LmjF28.2510.
- Decanoyl CoA + FAD => trans Dec 2 enoyl CoA + FADH2 in the mitochondria. decanoyl-CoA dehydrogenase (EC 1.3.99.3), encoded by LmjF28.2510 or LmjF06.0880.
- Dodecanoyl CoA n C120CoA + FAD => trans Dodec 2 enoyl CoA + FADH2 in the mitochondria. dodecanoyl-CoA dehydrogenase (EC 1.3.99.3), encoded by LmjF06.0880 or LmjF28.2510.
- ATP + CoA + Gamma linolenic acid 183 <=> AMP + gamma Linoyl CoA n C1836 9 12CoA + Diphosphate in the cytosol. fatty-acid--CoA ligase (gamla) (EC 6.2.1.3), encoded by LmjF01.0470 or LmjF01.0490 or LmjF01.0500 or LmjF01.0510 or LmjF01.0520 or LmjF01.0530 or LmjF03.0230 or LmjF13.0420.
- ATP + CoA + tetradecanoate C140 <=> AMP + Diphosphate + Tetradecanoyl CoA n C140CoA in the cytosol. fatty-acid--CoA ligase (tetradecanoate) (EC 6.2.1.3), encoded by LmjF01.0470 or LmjF01.0490 or LmjF01.0500 or LmjF01.0510 or LmjF01.0520 or LmjF01.0530 or LmjF03.0230 or LmjF13.0420.
- ATP + CoA + hexadecanoate n C160 <=> AMP + Palmitoyl CoA n C160CoA + Diphosphate in the cytosol. fatty-acid--CoA ligase (hexadecanoate) (EC 6.2.1.3), encoded by LmjF01.0500 or LmjF01.0470 or LmjF01.0490 or LmjF01.0520 or LmjF03.0230 or LmjF01.0510 or LmjF01.0530 or LmjF13.0420.
- ATP + CoA + octadecanoate n C180 <=> AMP + Diphosphate + Stearyl CoA n C180CoA in the cytosol. fatty-acid--CoA ligase (octadecanoate) (EC 6.2.1.3), encoded by LmjF01.0470 or LmjF01.0490 or LmjF01.0500 or LmjF01.0510 or LmjF01.0520 or LmjF01.0530 or LmjF03.0230 or LmjF13.0420.
- ATP + CoA + octadecenoate n C181 <=> AMP + Oleoyl CoA n C1819CoA + Diphosphate in the cytosol. fatty-acid--CoA ligase (octadecenoate) (EC 6.2.1.3), encoded by LmjF01.0470 or LmjF01.0490 or LmjF01.0500 or LmjF01.0510 or LmjF01.0520 or LmjF01.0530 or LmjF03.0230 or LmjF13.0420.
- ATP + CoA + octadecdienoate n C182 <=> AMP + Linoleoyl CoA n C1829 12CoA + Diphosphate in the cytosol. fatty-acid--CoA ligase (octadecynoate) (EC 6.2.1.3), encoded by LmjF01.0470 or LmjF01.0490 or LmjF01.0500 or LmjF01.0510 or LmjF01.0520 or LmjF01.0530 or LmjF03.0230 or LmjF13.0420.
- Alpha linolenic acid 183 + ATP + CoA <=> alpha Linoyl CoA n C1839 12 15CoA + AMP + Diphosphate in the cytosol. fatty-acid--CoA ligase (alpla) (EC 6.2.1.3), encoded by LmjF01.0470 or LmjF01.0490 or LmjF01.0500 or LmjF01.0510 or LmjF01.0520 or LmjF01.0530 or LmjF03.0230 or LmjF13.0420.
- FAD + Palmitoyl CoA n C160CoA => FADH2 + trans Hexadec 2 enoyl CoA in the mitochondria. hexadecanoyl-CoA dehydrogenase (EC 1.3.99.3), encoded by LmjF06.0880 or LmjF28.2510.
- FAD + Hexanoyl CoA => FADH2 + trans Hex 2 enoyl CoA in the mitochondria. hexanoyl-CoA dehydrogenase (EC 1.3.99.3), encoded by LmjF28.2510 or LmjF06.0880.
- FAD + Octanoyl CoA => FADH2 + trans Oct 2 enoyl CoA in the mitochondria. octanoyl-CoA dehydrogenase (EC 1.3.99.3), encoded by LmjF06.0880 or LmjF28.2510.
- FAD + Tetradecanoyl CoA n C140CoA => FADH2 + trans Tetradec 2 enoyl CoA in the mitochondria. tetradecanoyl-CoA dehydrogenase (EC 1.3.99.3), encoded by LmjF06.0880 or LmjF28.2510.

Genes: LmjF23.0690, LmjF31.1630, LmjF31.1640, LmjF06.0880, LmjF28.2510, LmjF29.2310, LmjF26.1550, LmjF35.0360, LmjF01.0470, LmjF01.0490, LmjF01.0500, LmjF01.0510, LmjF01.0520, LmjF01.0530, LmjF03.0230, LmjF13.0420, LmjF36.1140

Subsystem: *Fatty Acid Degradation